Caption: Heterologous compounds for which strategies to couple the production pathways with cells' fitness were searched. Strategies with four reaction knockouts and three components in the chemical environment were found for coupling the heterologous production pathways of 13 compounds (green) with fitness. Strategies for fitness coupling of native fluxes involved in the production were additionally found for the remaining 16 compounds (purple). Only relevant native metabolites, pathways and reactions (black) are shown. The heterologous pathways are indicated in blue
Paper: Model-guided chemical environment and metabolic network design to couple pathways with cell fitness. Natalia Kakko von Koch, et al. Metab Eng Commun. 2025 Dec;21(NA). PMC12686821, F2
Pathway figure: Heterologous compounds for which strategies to couple the production pathways with cells' fitness were searched
